Shikimate dehydrogenase (NADP(+)) (gene AROE, UniProt Q6G5A9, HMDBP12917); also called SDH

Organism: Bartonella henselae str. Houston-1
EC: 1.1.1.25
Specific function: Involved in the biosynthesis of the chorismate, which leads to the biosynthesis of aromatic amino acids. Catalyzes the reversible NADPH linked reduction of 3-dehydroshikimate (DHSA) to yield shikimate (SA).
Domains: Shikimate_DH (PF01488), Shikimate_dh_N (PF08501), SDH_C (PF18317)

Pathways
Biosynthesis of amino acids (map01230); Biosynthesis of secondary metabolites (map01110); chorismate biosynthesis; Phenylalanine, tyrosine and tryptophan biosynthesis (map00400)

Associated metabolites
D-Erythrose

Gene Ontology
Biological process: cellular amino acid biosynthetic process; aromatic amino acid family biosynthetic process; chorismate biosynthetic process; shikimate metabolic process
Molecular function: NADP binding; shikimate 3-dehydrogenase (NADP+) activity

References
PMID 15210978